A KEGG ortholog group

Functional classification:
- KEGG Orthology (KO) > Brite Hierarchies > Protein families: metabolism > Peptidases and inhibitors
- Enzymes > 3. Hydrolases > 3.4  Acting on peptide bonds (peptidases) > 3.4.14  Dipeptidyl-peptidases and tripeptidyl-peptidases > 3.4.14.2  this ortholog
- Peptidases and inhibitors > Serine peptidases > Family S28

The ortholog described above: dipeptidyl-peptidase II
KEGG ortholog K01276
Symbol: DPP7
EC: 3.4.14.2

Genes in model organisms:
- Homo sapiens (human): DPP7
- Mus musculus (house mouse): Dpp7
- Rattus norvegicus (rat): Dpp7
- Danio rerio (zebrafish): dpp7

References:
- Maes MB et al. Kinetic investigation of human dipeptidyl peptidase II (DPPII)-mediated hydrolysis of dipeptide derivatives and its identification as quiescent cell proline dipeptidase (QPP)/dipeptidyl peptidase 7 (DPP7). Biochem J 386:315-24 (2005) doi:10.1042/BJ20041156
